Organism: Homo sapiens
Modification: acetylation

Substrates and sites (the sources may list a subunit or partner of the modifying enzyme):
PARP1: Lys949 [SIGNOR; PMID 31616951]
TP53: Lys120 [SIGNOR; PMID 26882543]

Enzyme: NAT10
Protein name: RNA cytidine acetyltransferase